GSTM3
Organism: Homo sapiens
Identifier: P21266
Protein name: Glutathione S-transferase Mu 3

Regulation collected from pathway and interaction resources:
Small molecules without a cited paper, each acts on GSTM3: 30323, 31703 [CancerDrugsDB]
Binding partners, no direction known: GSTM2 [HINT, HPRD; PMID 10587441, 33961781, 1530570]; GSTM3 [HINT, HPRD, HuRI, IntAct; PMID 1530570, 16189514, 19060904, 21516116, 31515488, 32296183]; GSTM4 [HINT, HuRI, IntAct; PMID 33961781, 31515488, 32296183]; GSTM5 [HINT, HuRI, IntAct; PMID 33961781, 31515488, 32296183]

Intercellular roles and location: intracellular